L-tryptophan biosynthesis in Deinococcus radiodurans (strain ATCC 13939 / DSM 20539 / JCM 16871 / CCUG 27074 / LMG 4051 / NBRC 15346 / NCIMB 9279 / VKM B-1422 / R1)

Class: Amino-acid biosynthesis

Sub-pathway: L-tryptophan from chorismate
Step 2 of 5: Anthranilate phosphoribosyltransferase, gene trpD (DR_1767), UniProt Q9RTJ5, EC 2.4.2.18
  N-(5-phospho-beta-D-ribosyl)anthranilate + diphosphate = 5-phospho-alpha-D-ribose 1-diphosphate + anthranilate [RHEA:11768]
  Cofactors: Mg(2+)
  Function: Catalyzes the transfer of the phosphoribosyl group of 5-phosphorylribose-1-pyrophosphate (PRPP) to anthranilate to yield N-(5'-phosphoribosyl)-anthranilate (PRA).
  Evidence for the pathway: by sequence model
Step 3 of 5: N-(5'-phosphoribosyl)anthranilate isomerase, gene trpF (DR_0123), UniProt Q9RY28, EC 5.3.1.24
  N-(5-phospho-beta-D-ribosyl)anthranilate = 1-(2-carboxyphenylamino)-1-deoxy-D-ribulose 5-phosphate [RHEA:21540]
  Evidence for the pathway: by sequence model
Step 4 of 5: Indole-3-glycerol phosphate synthase, gene trpC (DR_1426), UniProt Q9RUG0, EC 4.1.1.48
  1-(2-carboxyphenylamino)-1-deoxy-D-ribulose 5-phosphate + H(+) = (1S,2R)-1-C-(indol-3-yl)glycerol 3-phosphate + CO2 + H2O [RHEA:23476]
  Evidence for the pathway: by sequence model
Step 5 of 5: Tryptophan synthase alpha chain, gene trpA (DR_0942), UniProt Q9RVT0, EC 4.2.1.20
  (1S,2R)-1-C-(indol-3-yl)glycerol 3-phosphate + L-serine = D-glyceraldehyde 3-phosphate + L-tryptophan + H2O [RHEA:10532]
  Function: The alpha subunit is responsible for the aldol cleavage of indoleglycerol phosphate to indole and glyceraldehyde 3-phosphate.
  Evidence for the pathway: by sequence model
Step 5 of 5: Tryptophan synthase beta chain, gene trpB (DR_0941), UniProt Q9RVT1, EC 4.2.1.20
  (1S,2R)-1-C-(indol-3-yl)glycerol 3-phosphate + L-serine = D-glyceraldehyde 3-phosphate + L-tryptophan + H2O [RHEA:10532]
  Cofactors: pyridoxal 5'-phosphate
  Evidence for the pathway: by sequence model
